MNXR199240: 5alpha-pregnane-3alpha,17alpha-diol-20-one:NADP+ 3-oxidoreductase

Reaction: 5alpha-Pregnan-17alpha-ol-3,20-dione (MNXM1132670) + H(+) (MNXM1) + NADPH (MNXM738702) = 3alpha,17alpha-dihydroxy-5alpha-pregnan-20-one (MNXM1132672) + NADP(+) (MNXM5)
Mass and charge balanced.
EC numbers: 1.1.1.357 (3alpha-hydroxysteroid 3-dehydrogenase)

The same reaction in each source database:
- KEGG R13217 (5alpha-pregnane-3alpha,17alpha-diol-20-one:NADP+ 3-oxidoreductase): 5alpha-Pregnan-17alpha-ol-3,20-dione + NADPH + H+ <=> 5alpha-Pregnane-3alpha,17alpha-diol-20-one + NADP+
